MNXR136780: 17alpha,21-dihydroxypregnenolone:oxygen oxidoreductase (11-hydroxylating)

Reaction: a reduced ferredoxin [iron-sulfur] cluster + 17alpha,21-dihydroxypregnenolone + O2 = an oxidized ferredoxin [iron-sulfur] cluster + 11beta,17alpha,21-trihydroxypregnenolone + H2O
Not balanced or not checked.
Compounds:
- a reduced ferredoxin [iron-sulfur] cluster (MNXM169; metacycM:Reduced-ferredoxins), Fe2S2*8, charge 1, SMILES [*][*][Fe+2]1([*][*])[S-2][Fe+3]([*][*])([*][*])[S-2]1
- 17alpha,21-dihydroxypregnenolone (MNXM3796; chebi:27832), C21H32O4, charge 0, SMILES C[C@]12CC[C@H](O)CC1=CC[C@@H]1[C@@H]2CC[C@@]2(C)[C@H]1CC[C@]2(O)C(=O)CO
- O2 (MNXM735438; chebi:15379), O2, charge 0, SMILES O=O
- an oxidized ferredoxin [iron-sulfur] cluster (MNXM178; metacycM:Oxidized-ferredoxins), Fe2S2*8, charge 2, SMILES [*][*][Fe+3]1([*][*])[S-2][Fe+3]([*][*])([*][*])[S-2]1
- 11beta,17alpha,21-trihydroxypregnenolone (MNXM33191; chebi:27783), C21H32O5, charge 0, SMILES C[C@]12CC[C@H](O)CC1=CC[C@@H]1[C@@H]2[C@@H](O)C[C@@]2(C)[C@H]1CC[C@]2(O)C(=O)CO
- H2O (WATER; mnx:WATER), H2O, charge 0, SMILES [H]O[H]
EC numbers: 1.14.15.4 (steroid 11beta-monooxygenase)

The same reaction in each source database:
- ModelSEED rxn12002 (17alpha,21-dihydroxypregnenolone:oxygen oxidoreductase (11-hydroxylating); R04850): O2 + 2 H+ + 17alpha,21-Dihydroxypregnenolone + Reducedferredoxin = H2O + 11beta,17alpha,21-Trihydroxypregnenolone + Oxidizedferredoxin
